adenosine ribonucleotides de novo biosynthesis

Organisms with evidence: Salmonella enterica, Homo sapiens, Escherichia coli, Arabidopsis thaliana
Source: PlantCyc 17.0

Steps:
1. L-aspartate + IMP + GTP => adenylosuccinate + phosphate + GDP + 2 H+ (EC 6.3.4.4; ADENYLOSUCCINATE-SYNTHASE-RXN)
   enzyme: adenylosuccinate synthase [Arabidopsis thaliana], encoded by AT3G57610; evidence: PMID 8790347, 10669609, 8819867. Note: The cDNA encoding adenylosuccinate synthetase (AdSS), the enzyme involved in the formation of the purine nucleotide AMP, has been isolated and characterized from Arabidopsis thaliana. The molecular function was confirmed by rescuing an ADSS-deficient E. coli strain. In addition the use of the microbial phytotoxin CPDQT-5 and derivatives clarified the enzyme being involved in the first of the two-step conversion of IMP to AMP, i.e. forming the intermediate adenylo-succinate. The protein was crystallized and the mode of action investigated also revealing the structural similarity between the plant AdSS and the E.coli enzyme.
2. adenylosuccinate => AMP + fumarate (EC 4.3.2.2; AMPSYN-RXN)
   no enzyme is linked to this step in the database
3. ATP + AMP <=> 2 ADP (EC 2.7.4.3; ADENYL-KIN-RXN)
   enzyme: AMP kinase [Arabidopsis thaliana], encoded by AT5G60340; evidence: PMID 11696011, 14670601, 21749322, 16664952, 18252705, 7766884, 18162585, 23121860, 15618410. Note: Adenylate kinase (AK) is ubiquitous in the cells of all living organisms and plays a crucial role in adenine nucleotide metabolism, governing the equilibrium of adenylates in vivo. In plants the enzyme's activity has profound consequences for photosynthetic and respiratory metabolism, as well as primary metabolism under low oxygen conditions (hypoxia and anoxia). Various isoforms of AK were found in different subcellular locations and with various functions in a wide range of plant species, such as Zea mays, Solanum tuberosum, and Oryza sativa. The Arabidopsis thaliana genome contains 10 genes with an adenylate/cytidylate kinase signature, eight of which identified as putative adenylate kinases (AMK1 through AMK7 and AAK6). At least two members (AMK2 and AMK5) of this gene family are targeted to plastids, AMK3 and AMK4 are cytosolic, AMK7 is mitochondrial and AAK6 is located in the nucleus. The location of AMK1 is disputed. In one report a reduced adenylate kinase activity was observe in isolated chloroplasts from mutants with disruption of AMK1, leading to the conclusion that AMK1 is located in plastids. However, later work using a stably transformed GFP-fusion with AMK1 revealed mitochondrial localization. It is possible that this enzyme has dual targeting. Expression analysis found that AMK1 to AMK5 are much higher expressed than AMK6, and that AMK7 is expressed at the detection limit. Expression of AMK2 and AMK5 was positively correlated with the expression of genes involved in photosynthesis and major carbohydrate metabolism, and the expression of AMK3, AMK4, and AMK1 was negatively correlated with genes of photosynthesis and uncorrelated with genes of carbohydrate metabolism. A significant positive correlation was found for the expression of AMK1 with genes of light-independent energy metabolism. The AAK6 gene has been cloned and expressed in Escherichia coli, and the recombinant protein was purified and characterized. The enzyme has characteristic adenylate kinase properties, with ATP as the preferred phosphate donor and AMP as the best phosphate acceptor, although the enzyme can phosporylate a few other nucleotides, including dAMP. AAK6 T-DNA insertion mutants had decreased stem growth compared with wild-type plants, suggesting it is an essential growth factor in Arabidopsis.
   enzyme: adenylate kinase [Chlamydomonas reinhardtii], encoded by CPC1 (Cre03.g183200); evidence: PMID 17932292, 15292403. Note: CPC1 is part of the central pair associated complex, which is an essential regulator of axonemal dynein activity in eukaryotc cilia. It consists of two functional domains, a single EF hand motif at the C-terminus and a centrally located adenylate kinase domain. The CPC1 complex is essential for maintaining for maintaining normal ATP concentrations in the flagellum. ProMEX peptides
   enzyme: adenylate kinase [Arabidopsis thaliana], encoded by AT2G37250; located in chloroplast; evidence: PMID 15618410. Note: The enzyme catalyzing the reversible transphosphorylation reaction that interconverts ADP to ATP and AMP, i.e. adenylate kinase has been identified and characterized in Arabidopsis thaliana. The enzyme is located in the chloroplast as demonstrated by both cellular fractionation and green fluorescent protein (GFP) localization experiments.

Genes (4): AT3G57610, AT5G60340, CPC1, AT2G37250

Identifier: PWY-7219
Pathway class: Purine Riboucleotide De Novo Biosynthesis
Part of: superpathway of purine nucleotides de novo biosynthesis I; superpathway of adenosine nucleotides de novo biosynthesis I
Linked pathways: IMP -> Inosine-5'-phosphate Biosynthesis
References: PMID 2404765

Summary:
The first purine nucleotide that is synthesized de novo is IMP (IMP). IMP is converted to adenylo-succinate by the enzyme adenylosuccinate synthetase, and the later is converted to the first adenosine nucleotide, AMP (AMP), by the action of adenylosuccinate lyase. AMP is phosphorylated to ADP and subsequently to ATP. The first reaction is catalyzed by adenylate kinase. Reactions that convert ADP to ATP are numerous and found in multiple pathways, including fueling pathways such as anaerobic respiration, TCA-cycle based aerobic respiration, fermentation, and glycolysis. However, a major source for this conversion is the ATP synthase complex, which is membrane bound and utilizes the proton gradient across membranes to phosphorylate ADP. This is the reaction depicted in this pathway. ADP can also be converted to the deoxy form. In bacterial systems genetic studies indicate that the majority of de novo purine biosynthetic genes are unlinked but may act as a single unit of regulation controlled by the `purR' repressor protein [PMID 2404765].
